CHM, choroideremia (Rab escort protein 1) (Homo sapiens)
========================================================

Lipid-related gene in the LIPID MAPS Proteome Database (LMP002872). Gene ID 1121. UniProt P24386.

Synonyms: DXS540; GGTA; HSD-32; REP-1; TCD
Map Location: Xq21.2
Summary: This gene encodes component A of the RAB geranylgeranyl transferase holoenzyme. In the dimeric holoenzyme, this subunit binds unprenylated Rab GTPases and then presents them to the catalytic Rab GGTase subunit for the geranylgeranyl transfer reaction. Rab GTPases need to be geranylgeranyled on either one or two cysteine residues in their C-terminus to localize to the correct intracellular membrane. Mutations in this gene are a cause of choroideremia; also known as tapetochoroidal dystrophy (TCD). This X-linked disease is characterized by progressive dystrophy of the choroid, retinal pigment epithelium and retina. Alternative splicing results in multiple transcript variants encoding different isoforms.[provided by RefSeq, Feb 2009]
Disease: Choroideremia (CHM) [MIM
Function: Substrate-binding subunit of the Rab geranylgeranyltransferase (GGTase) complex. Binds unprenylated Rab proteins and presents the substrate peptide to the catalytic component B composed of RABGGTA and RABGGTB, and remains bound to it after the geranylgeranyl transfer reaction. The component A is thought to be regenerated by transferring its prenylated Rab back to the donor membrane. Besides, a pre-formed complex consisting of CHM and the Rab GGTase dimer (RGGT or component B) can bind to and prenylate Rab proteins; this alternative pathway is proposed to be the predominant pathway for Rab protein geranylgeranylation.
Similarity: Belongs to the Rab GDI family.
Subcellular Location: Cytoplasm, cytosol .
Subunit: Monomer. Heterotrimer composed of RABGGTA, RABGGTB and CHM; within this trimer, RABGGTA and RABGGTB form the catalytic component B, while CHM (component A) mediates Rab protein binding. Can associate with the Rab GGTase dimer (RGGT or component B) prior to Rab protein binding; the association is stabilized by geranylgeranyl pyrophosphate (GGpp). The CHM
GO function: GTPase activator activity (IEA); Rab geranylgeranyltransferase activity (TAS); Rab GTPase binding (IDA)
GO process: blood vessel development (IEA); protein geranylgeranylation (IDA); protein targeting to membrane (IMP); response to stimulus (IEA); visual perception (TAS)
GO component: cytosol (IMP); Rab-protein geranylgeranyltransferase complex (IDA)
Domains: GDP_dissociation_inhibitor; Rab escort (choroideraemia) protein; Rab protein geranylgeranyltransferase component A, eukaryota